RHEA:16941: acetylindoxyl oxidase

Enzyme classification: EC 1.7.3.2, acetylindoxyl oxidase
Equation: N-acetylindoxyl + O2 = N-acetylisatin + H2O
Left side:
- N-acetylindoxyl: CHEBI:15363; formula C10H9NO2, charge 0; SMILES CC(=O)n1cc(O)c2ccccc21
- O2 [dioxygen]: CHEBI:15379; formula O2, charge 0; SMILES O=O
Right side:
- N-acetylisatin: CHEBI:16050; formula C10H7NO3, charge 0; SMILES CC(=O)N1C(=O)C(=O)c2ccccc21
- H2O [water]: CHEBI:15377; formula H2O, charge 0; SMILES O
Reaction SMILES (left to right): CC(=O)N1C=C(O)C2=C1C=CC=C2.O=O>>CC(=O)N1C(=O)C(=O)C2=CC=CC=C21.[H]O[H]
Status: approved, chemically balanced.
Gene Ontology function: GO:0047608 acetylindoxyl oxidase activity
Cross-references: MetaCyc ACETYLINDOXYL-OXIDASE-RXN; KEGG R03873

Literature: PMID:13159343
